C1c-C5a:*-*:C1d+C6a+O1a-C1d+C6a+O5a
KEGG reaction class RC00726 (atom-type changes at the reaction centre, the different atoms and the matched atoms)

Substrate-product pairs:
- (R)-Pantoate / 2-Dehydropantoate
- 3-Hydroxy-3-methyl-2-oxobutanoic acid / (R)-2,3-Dihydroxy-3-methylbutanoate
- (R)-2,3-Dihydroxy-3-methylpentanoate / (R)-3-Hydroxy-3-methyl-2-oxopentanoate

Reactions:
- (R)-Pantoate + NADP+ <=> 2-Dehydropantoate + NADPH + H+ (R02472)
- (R)-2,3-Dihydroxy-3-methylbutanoate + NADP+ <=> 3-Hydroxy-3-methyl-2-oxobutanoic acid + NADPH + H+ (R04440)
- (R)-2,3-Dihydroxy-3-methylpentanoate + NADP+ <=> (R)-3-Hydroxy-3-methyl-2-oxopentanoate + NADPH + H+ (R05068)

Pathways:
- Valine, leucine and isoleucine biosynthesis (rn00290)
- Pantothenate and CoA biosynthesis (rn00770)
- Metabolic pathways (rn01100)
- Biosynthesis of secondary metabolites (rn01110)
- 2-Oxocarboxylic acid metabolism (rn01210)
- Biosynthesis of cofactors (rn01240)

Orthologs:
- ketol-acid reductoisomerase [EC:1.1.1.86] (K00053)
- 2-dehydropantoate 2-reductase [EC:1.1.1.169] (K00077)
- 2-dehydropantoate 2-reductase [EC:1.1.1.169] (K24263)
